Losartan-bound AT1R on its protomer D1R
Binding of Losartan to Angiotensin AT1 Receptors Increases Dopamine D1 Receptor Activation. Dong Li, et al. J Am Soc Nephrol. 2012 Mar;23(3):421-428. PMC3294303, Figure 6

Model of the allosteric effects of losartan-bound AT1R on its protomer D1R. As previously shown, AT1R and D1R form a dimer that is disrupted by agonist binding to either AT1R or D1R. In contrast, antagonist binding to AT1R strengthens the interaction between the protomers. Binding of the antagonist losartan to the AT1R should result in an allosteric modification of the receptor. Results from this study indicate that this allosteric modification is transferred to D1R and that it will trigger a coupling of D1R to its signaling pathway.

Possible Homo sapiens genes, matched automatically to the figure's text: ADCY10, ADCY6, ADCY2, ADCY1, ADCY9, ADCY3, GNAL, ADCY5, ADCY4, ADCY7, SLC33A1, GNAS, ADCY8
